Target: TNK2
Organism: Homo sapiens
Identifier: Q07912
Protein name: Activated CDC42 kinase 1

Regulation collected from pathway and interaction resources:
- TNK2 (Activated CDC42 kinase 1) activates TNK2 [BioGRID, HINT, NetPath, PhosphoSite, SIGNOR, dbPTM, iPTMnet, phosphoELM; PMID 16472662, 20979614, 14506255, 15308621, 18993068, 22929232, 23342057, 30153003, 35429500, 36376335, 11394904, 17182860, 20086093, 32132171, 17389395, 19369195, 20333297, 20623637, 21169560, 21309750]
- CDC42 (Cell division control protein 42 homolog) activates TNK2 [CancerCellMap, Cui2007, HINT, HPRD, LMPID, Lit-BM-17, NetPath, SPIKE, Wang; PMID 11394904, 10360579, 10684602, 11157984, 15123659, 28539360, 10802735, 7493928, 9601050, 16052498, 20086093, 20936779, 24413169, 16189514]
- SRC (Proto-oncogene tyrosine-protein kinase Src) activates TNK2 [Cui2007, HINT, SIGNOR, Wang, dbPTM, iPTMnet; PMID 14506255, 19144635, 21309750, 36178070, 26677978, 15308621, 16472662, 17389395, 19369195, 20333297, 20623637, 20979614, 21169560]
- EGFR (Epidermal growth factor receptor) activates TNK2 [BEL-Large-Corpus, BioGRID, HPRD, NetPath, REACH, SPIKE, Wang; PMID 20359967, 8497321, 8647288, 17182860, 15951569, 20432460, 17145710]
- FYN (Tyrosine-protein kinase Fyn) acts on TNK2 [HPRD, HPRD-phos, PhosphoPoint, PhosphoSite, SPIKE, iPTMnet, phosphoELM; PMID 14506255, 17389395, 11087735, 16472662, 16713569]
- PDGFRB (Platelet-derived growth factor receptor beta) activates TNK2 [InnateDB, PhosphoSite, SIGNOR, iPTMnet; PMID 19815557, 25257795]
- CSNK1A1 (Casein kinase I isoform alpha) acts on TNK2 [Kinexus; PMID 14506255]
- Signalling regulators without a cited paper, each acts on TNK2: BMX [HPRD, PhosphoSite, iPTMnet, phosphoELM]
- AR (Androgen receptor) regulates transcription of TNK2 [HTRIdb; PMID 20610535]
- hsa-miR-7-5p targets the mRNA of TNK2 [miRecords; PMID 21156648]
- Small molecules without a cited paper, each acts on TNK2: 10113978, 123631, 25141092, 3062316 [CancerDrugsDB]
- Phosphorylation at Tyr284 by SRC [dbPTM; PMID 15308621, 16472662, 17389395, 19369195, 20333297, 20623637, 20979614, 21169560, 21309750]; TNK2 [KEA, PhosphoSite, RLIMS-P, SIGNOR, phosphoELM; PMID 14506255, 16472662, 20190765, 20333297, 21637378]; FYN [HPRD, KEA; PMID 14506255, 17389395, 16472662]; CSNK1A1 [KEA; PMID 14506255]
- Phosphorylation at Tyr635 by PDGFRB [PhosphoSite, SIGNOR; PMID 25257795]
- Phosphorylation at Tyr859 by SRC [SIGNOR; PMID 36178070]; BMX [PhosphoSite]
- Phosphorylation at Tyr860 by SRC [SIGNOR; PMID 36178070]; BMX [PhosphoSite]
- Binding partners, no direction known: CTNND1 [Cui2007, Wang]; NPHP1 [HINT, Lit-BM-17; PMID 18477472, 21309750]; PIAS2 [Cui2007, Wang]; PIK3R3 [HINT, HuRI; PMID 35429500]; SIAH1 [HINT, LMPID, Lit-BM-17; PMID 23208506, 21988832]

Intercellular roles and location: intracellular, plasma membrane, receptor